Pathway: malonyl-CoA biosynthesis
Organism: Bacillus cytotoxicus (strain DSM 22905 / CIP 110041 / 391-98 / NVH 391-98)

Class: Lipid metabolism

Sub-pathway: malonyl-CoA from acetyl-CoA
Step 1 of 1: Acetyl-coenzyme A carboxylase carboxyl transferase subunit alpha, gene accA (Bcer98_3284), UniProt A7GTP5, EC 2.1.3.15
  N(6)-carboxybiotinyl-L-lysyl-[protein] + acetyl-CoA = N(6)-biotinyl-L-lysyl-[protein] + malonyl-CoA [RHEA:54728]
  Location: Cytoplasm
  Function: Component of the acetyl coenzyme A carboxylase (ACC) complex. First, biotin carboxylase catalyzes the carboxylation of biotin on its carrier protein (BCCP) and then the CO(2) group is transferred by the carboxyltransferase to acetyl-CoA to form malonyl-CoA.
  Evidence for the pathway: by sequence model
Step 1 of 1: Acetyl-coenzyme A carboxylase carboxyl transferase subunit beta, gene accD (Bcer98_3285), UniProt A7GTP6, EC 2.1.3.15
  N(6)-carboxybiotinyl-L-lysyl-[protein] + acetyl-CoA = N(6)-biotinyl-L-lysyl-[protein] + malonyl-CoA [RHEA:54728]
  Cofactors: Zn(2+)
  Location: Cytoplasm
  Evidence for the pathway: by sequence model
